MNXR113713: reaction in the MetaNetX namespace

Reaction: 21,22-diprenylpaxilline + 2 diphosphate = 2 dimethylallyl diphosphate + paxilline
Mass and charge balanced.
Compounds:
- 21,22-diprenylpaxilline (MNXM1100338; chebi:181405), C37H49NO4, charge 0, SMILES CC(C)=CCC1=CC2=C(C=C1CC=C(C)C)C1=C(N2)[C@@]2(C)[C@@H](CC[C@@]3(O)C4=CC(=O)[C@@H](C(C)(C)O)O[C@H]4CC[C@@]32C)C1
- diphosphate (MNXM11; chebi:33019), HO7P2, charge -3, SMILES [H]OP(=O)([O-])OP(=O)([O-])[O-]
- dimethylallyl diphosphate (MNXM132; chebi:57623), C5H9O7P2, charge -3, SMILES CC(C)=CCOP(=O)([O-])OP(=O)([O-])[O-]
- paxilline (MNXM68989; chebi:34907), C27H33NO4, charge 0, SMILES CC(C)(O)[C@H]1O[C@H]2CC[C@@]3(C)[C@@](O)(CC[C@H]4CC5=C(NC6=CC=CC=C65)[C@@]43C)C2=CC1=O
EC numbers: 2.5.1

The same reaction in each source database:
- KEGG R10360: Paxilline + 2 Dimethylallyl diphosphate <=> 21,22-Diprenylpaxilline + 2 Diphosphate
- MetaCyc RXN-15502: paxilline + 2 prenyl diphosphate => 21,22-diprenylpaxilline + 2 diphosphate
- ModelSEED rxn40181: 2 DMAPP + Paxilline = 2 PPi + 2 H+ + 21,22-Diprenylpaxilline
